A KEGG ortholog group

Name of this ortholog: protein PsiE
KEGG ortholog K13256
Symbol: psiE

Genes in model organisms:
Escherichia coli K-12 MG1655: psiE
Bacillus subtilis subsp. subtilis 168: yrkR
